A compound

Properties
  Formula: C19H29FO
  Exact mass: 292.2202
  Mol weight: 292.4314

The compound described above: 3beta-Fluoroandrost-5-en-17beta-ol
KEGG compound C15093

Cross-references
  PubChem: 17396090
  ChEBI: 79612
  NIKKAJI: J2.792.577D
